Acetyl-CoA carboxylase 2
Class: enzyme
Family: Carboxylases
Genes: human ACACB; mouse Acacb; rat Acacb

Ligands:
1. firsocostat (allosteric modulator, negative, selective; pIC50 8.2; human; PMID 26976583)
2. A-908292 (inhibitor, inhibition; pIC50 7.6; human; PMID 18025247)
3. CP-640186 (inhibitor, inhibition; pIC50 7.2; rat; PMID 19853443)
4. CP-640186 (inhibitor, inhibition; pIC50 7.4; human; PMID 16973360)
5. TOFA (inhibitor, inhibition, selective; pIC50 4.9; human; PMID 14612531)
6. clesacostat (inhibitor, inhibition; pIC50 7.6; human; PMID 32809824)
7. compound 21 [PMID: 23981033] (inhibitor, inhibition, selective; pIC50 8.4; human; PMID 23981033)
8. compound 2e [PMID: 31900320] (inhibitor, inhibition; pIC50 8.7; human; PMID 31900320)